Drug: Bentiromide (JAN/USAN/INN)
KEGG drug D01346
Also called: PFD (TN)

Properties:
* Formula: C23H20N2O5
* Exact mass: 404.1372
* Mol weight: 404.41

Efficacy:
* Diagnostic aid (pancreas function determination)

Classification:
* Anatomical Therapeutic Chemical (ATC) classification > V VARIOUS > V04 DIAGNOSTIC AGENTS > V04C OTHER DIAGNOSTIC AGENTS > V04CK Tests for pancreatic function > V04CK03 Bentiromide
* Therapeutic category of drugs in Japan > 7  Agents not mainly for therapeutic purpose > 72  Intracorporeal diagnostic agents > 722  Various function testing reagents > 7229  Others

Comment:
* Therapeutic category: 7229
* ATC code: V04CK03
* Product: D01346<JP>

Cross-references:
* CAS: 37106-97-1
* PubChem: 7848409
* ChEBI: 31263
* LigandBox: D01346
* J-GLOBAL: J3.184D
